Canto-Encalada2022-FBA of simultaneous degradation of ammonia and pollutants (BioModels BIOMD0000001061): Alanine, aspartate and glutamate metabolism
Organism: Nitrosomonas europaea
18 reactions and 20 genes.
The model assigns no subsystems; reactions are grouped by the KEGG pathway of their KEGG reaction, so a group may be only a fragment of its pathway.

1. Adenylosuccinate synthase (ADSS), EC 6.3.4.4
   L-Aspartate + GTP + IMP => N6-(1,2-Dicarboxyethyl)-AMP + GDP + 2 H+ + Phosphate  (cytosol)
   Genes: ALW85_RS06670

2. Adenylsuccinate lyase (ADSL1r), EC 4.3.2.2
   N6-(1,2-Dicarboxyethyl)-AMP => AMP + Fumarate  (cytosol)
   Genes: ALW85_RS10150

3. Argininosuccinate lyase (ARGSL), EC 4.3.2.1
   N(omega)-(L-Arginino)succinate <=> L-Arginine + Fumarate  (cytosol)
   Genes: ALW85_RS09660

4. Argininosuccinate synthase (ARGSS), EC 6.3.4.5
   L-Aspartate + ATP + L-Citrulline => AMP + N(omega)-(L-Arginino)succinate + H+ + Diphosphate  (cytosol)
   Genes: ALW85_RS07520

5. L-aspartase (ASPT), EC 4.3.1.1
   L-Aspartate => Fumarate + Ammonium  (cytosol)
   Genes: ALW85_RS11935

6. Alanine glyoxylate aminotransferase  irreversible (AGTi), EC 2.6.1.44
   L-Alanine + Glyoxylate => Glycine + Pyruvate  (cytosol)
   Genes: ALW85_RS00190

7. L-alanine transaminase (ALATA_L), EC 2.6.1.2
   2-Oxoglutarate + L-Alanine <=> L-Glutamate + Pyruvate  (cytosol)
   Genes: ALW85_RS12345

8. Aspartate transaminase (ASPTA), EC 2.6.1.1
   2-Oxoglutarate + L-Aspartate <=> L-Glutamate + Oxaloacetate  (cytosol)
   Genes: ALW85_RS04105

9. Glutamine synthetase (GLNS), EC 6.3.1.2
   ATP + L-Glutamate + Ammonium => ADP + L-Glutamine + H+ + Phosphate  (cytosol)
   Genes: ALW85_RS02665

10. Asparagine synthase (glutamine-hydrolysing) (ASNS1), EC 6.3.5.4
   L-Aspartate + ATP + L-Glutamine + H2O => AMP + L-Asparagine + L-Glutamate + H+ + Diphosphate  (cytosol)
   Genes: ALW85_RS09355 and ALW85_RS05850

11. Glutamate dehydrogenase (NADP) (GLUDy), EC 1.4.1.13, 1.4.1.3, 1.4.1.4
   L-Glutamate + H2O + NADP+ <=> 2-Oxoglutarate + H+ + NADPH + Ammonium  (cytosol)
   Genes: ALW85_RS04490 or ALW85_RS08435

12. 4-aminobutyrate transaminase (ABTA), EC 2.6.1.19
   4-Aminobutanoate + 2-Oxoglutarate => L-Glutamate + Succinic semialdehyde  (cytosol)
   Genes: ALW85_RS07530 or ALW85_RS07450

13. Succinate-semialdehyde dehydrogenase (NAD) (SSALx), EC 1.2.1.16, 1.2.1.24
   H2O + NAD+ + Succinic semialdehyde => 2 H+ + NADH + Succinate  (cytosol)
   Genes: ALW85_RS10410

14. Succinate-semialdehyde dehydrogenase (NADP) (SSALy), EC 1.2.1.16, 1.2.1.79
   H2O + NADP+ + Succinic semialdehyde => 2 H+ + NADPH + Succinate  (cytosol)
   Genes: ALW85_RS10410

15. Glutamate synthase (NADPH) (GLUSy), EC 1.4.1.13
   2-Oxoglutarate + L-Glutamine + H+ + NADPH => 2 L-Glutamate + NADP+  (cytosol)
   Genes: ALW85_RS04490

16. Carbamoyl-phosphate synthase (glutamine-hydrolysing) (CBPS), EC 6.3.5.5
   Bicarbonate + 2 ATP + L-Glutamine + H2O => 2 ADP + Carbamoyl phosphate + L-Glutamate + 2 H+ + Phosphate  (cytosol)
   Genes: ALW85_RS08665 and ALW85_RS08670

17. Aspartate carbamoyltransferase (ASPCT), EC 2.1.3.2
   L-Aspartate + Carbamoyl phosphate => N-Carbamoyl-L-aspartate + H+ + Phosphate  (cytosol)
   Genes: ALW85_RS08685

18. Glutamine phosphoribosyldiphosphate amidotransferase (GLUPRT), EC 2.4.2.14
   L-Glutamine + H2O + 5-Phospho-alpha-D-ribose 1-diphosphate => L-Glutamate + Diphosphate + 5-Phospho-beta-D-ribosylamine  (cytosol)
   Genes: ALW85_RS03650